Reaction: H(+) (MNXM1) [side 1] + ADP (MNXM40333) [side 1] + 3',5'-cyclic GMP (MNXM731192) [side 2] + phosphate (MNXM9) [side 1] = ATP (MNXM3) [side 1] + 3',5'-cyclic GMP (MNXM731192) [side 1] + H2O (WATER) [side 1]
Mass and charge balanced. Transport between compartments.
Compounds:
- H(+) (MNXM1; mnx:PROTON), H, charge 1, SMILES [H+]
- ADP (MNXM40333; chebi:456216), C10H12N5O10P2, charge -3, SMILES NC1=NC=NC2=C1N=CN2[C@@H]1O[C@H](COP(=O)([O-])OP(=O)([O-])[O-])[C@@H](O)[C@H]1O
- 3',5'-cyclic GMP (MNXM731192; chebi:57746), C10H11N5O7P, charge -1, SMILES NC1=NC2=C(N=CN2[C@@H]2O[C@@H]3COP(=O)([O-])O[C@H]3[C@H]2O)C(=O)N1
- phosphate (MNXM9; chebi:43474), HO4P, charge -2, SMILES [H]OP(=O)([O-])[O-]
- ATP (MNXM3; chebi:30616), C10H12N5O13P3, charge -4, SMILES NC1=NC=NC2=C1N=CN2[C@@H]1O[C@H](COP(=O)([O-])OP(=O)([O-])OP(=O)([O-])[O-])[C@@H](O)[C@H]1O
- H2O (WATER; mnx:WATER), H2O, charge 0, SMILES [H]O[H]

The same reaction in each source database:
- BiGG: ADP C10H12N5O10P2 [cytosol] + H+ [cytosol] + Phosphate [cytosol] + 3',5'-Cyclic GMP [extracellular] = 3',5'-Cyclic GMP [cytosol] + ATP C10H12N5O13P3 [cytosol] + H2O H2O [cytosol]
- VMH: Water [cytosol] + ATP [cytosol] + 3,5-cyclic GMP(1-) [cytosol] => h [cytosol] + ADP [cytosol] + hydrogenphosphate [cytosol] + 3,5-cyclic GMP(1-) [extracellular]

Names: CGMP transport (ATP-dependent)

Source identifiers: BiGG CGMPt, VMH CGMPt
MetaNetX MNXR96659
